Relations of Homo sapiens SLC35B4 in Comparative Toxicogenomics Database, through Pathway Commons
Pathway Commons computed the links between genes from records about chemicals. Many just mean that two genes share a chemical or a treatment in the cited papers.

SLC35B4 is affected by CGP 52608 [PMID 28238834]; N(alpha)-methyl-L-tryptophan [PMID 31054353]; acrylamide [PMID 32763439]; all-trans-retinoic acid [PMID 33167477]; benzo[a]pyrene [PMID 27901495]; benzo[a]pyrene diol epoxide I [PMID 20018196]; butanal [PMID 26079696]; cisplatin [PMID 27594783]; copper(II) sulfate [PMID 19549813]; cyclosporin A [PMID 20106945, 25562108]; diuron [PMID 35967413]; methylparaben [PMID 31745603]; paracetamol [PMID 21420995]; temozolomide [PMID 31758290]; urethane [PMID 28818685]; valproic acid [PMID 23179753, 25979313, 27188386, 29154799]; zidovudine [PMID 24292225].
SLC35B4 is in a complex with RORA.